FMN biosynthesis in Archaeoglobus fulgidus (strain ATCC 49558 / DSM 4304 / JCM 9628 / NBRC 100126 / VC-16)

Class: Cofactor biosynthesis

Sub-pathway: FMN from riboflavin (CTP route)
Step 1 of 1: Riboflavin kinase, gene ribK (AF_2106), UniProt O28174, EC 2.7.1.161
  riboflavin + CTP = CDP + FMN + H(+) [RHEA:25021]
  Cofactors: Mg(2+)
  Function: Catalyzes the CTP-dependent phosphorylation of riboflavin (vitamin B2) to form flavin mononucleotide (FMN).
